Reaction: H(+) [side 1] + ADP [side 1] + MOPS [side 1] + phosphate [side 1] = ATP [side 1] + MOPS [side 2] + H2O [side 1]
Mass and charge balanced. Transport between compartments.

The same reaction in each source database:
- BiGG: ADP C10H12N5O10P2 [cytosol] + H+ [cytosol] + Phosphate [cytosol] + MOPS C7H14NO4S [cytosol] = ATP C10H12N5O13P3 [cytosol] + H2O H2O [cytosol] + MOPS C7H14NO4S [extracellular]

Names: MOPS transport via ABC system

Source identifiers: BiGG MOPSabc
MetaNetX MNXR145680
